4-(5-benzo(1,3)dioxol-5-yl-4-pyridin-2-yl-1H-imidazol-2-yl)benzamide (part 92 of 119)
Homo sapiens, Comparative Toxicogenomics Database, MeSH C459179

- [NOG protein co-treated with Phenylmercuric Acetate co-treated with dorsomorphin co-treated with 4-(5-benzo(1,3)dioxol-5-yl-4-pyridin-2-yl-1H-imidazol-2-yl)benzamide] results in decreased expression of TMEM150C mRNA (PMID 27188386)
- [NOG protein co-treated with Phenylmercuric Acetate co-treated with dorsomorphin co-treated with 4-(5-benzo(1,3)dioxol-5-yl-4-pyridin-2-yl-1H-imidazol-2-yl)benzamide] results in decreased expression of TMEM158 mRNA (PMID 27188386)
- [NOG protein co-treated with Phenylmercuric Acetate co-treated with dorsomorphin co-treated with 4-(5-benzo(1,3)dioxol-5-yl-4-pyridin-2-yl-1H-imidazol-2-yl)benzamide] results in decreased expression of TMEM161B-DT mRNA (PMID 27188386)
- [NOG protein co-treated with Phenylmercuric Acetate co-treated with dorsomorphin co-treated with 4-(5-benzo(1,3)dioxol-5-yl-4-pyridin-2-yl-1H-imidazol-2-yl)benzamide] results in decreased expression of TMEM163 mRNA (PMID 27188386)
- [NOG protein co-treated with Phenylmercuric Acetate co-treated with dorsomorphin co-treated with 4-(5-benzo(1,3)dioxol-5-yl-4-pyridin-2-yl-1H-imidazol-2-yl)benzamide] results in decreased expression of TMEM169 mRNA (PMID 27188386)
- [NOG protein co-treated with Phenylmercuric Acetate co-treated with dorsomorphin co-treated with 4-(5-benzo(1,3)dioxol-5-yl-4-pyridin-2-yl-1H-imidazol-2-yl)benzamide] results in decreased expression of TMEM185B mRNA (PMID 27188386)
- [NOG protein co-treated with Phenylmercuric Acetate co-treated with dorsomorphin co-treated with 4-(5-benzo(1,3)dioxol-5-yl-4-pyridin-2-yl-1H-imidazol-2-yl)benzamide] results in decreased expression of TMEM18 mRNA (PMID 27188386)
- [NOG protein co-treated with Phenylmercuric Acetate co-treated with dorsomorphin co-treated with 4-(5-benzo(1,3)dioxol-5-yl-4-pyridin-2-yl-1H-imidazol-2-yl)benzamide] results in decreased expression of TMEM209 mRNA (PMID 27188386)
- [NOG protein co-treated with Phenylmercuric Acetate co-treated with dorsomorphin co-treated with 4-(5-benzo(1,3)dioxol-5-yl-4-pyridin-2-yl-1H-imidazol-2-yl)benzamide] results in decreased expression of TMEM231 mRNA (PMID 27188386)
- [NOG protein co-treated with Phenylmercuric Acetate co-treated with dorsomorphin co-treated with 4-(5-benzo(1,3)dioxol-5-yl-4-pyridin-2-yl-1H-imidazol-2-yl)benzamide] results in decreased expression of TMEM35A mRNA (PMID 27188386)
- [NOG protein co-treated with Phenylmercuric Acetate co-treated with dorsomorphin co-treated with 4-(5-benzo(1,3)dioxol-5-yl-4-pyridin-2-yl-1H-imidazol-2-yl)benzamide] results in decreased expression of TMEM42 mRNA (PMID 27188386)
- [NOG protein co-treated with Phenylmercuric Acetate co-treated with dorsomorphin co-treated with 4-(5-benzo(1,3)dioxol-5-yl-4-pyridin-2-yl-1H-imidazol-2-yl)benzamide] results in decreased expression of TMEM44 mRNA (PMID 27188386)
- [NOG protein co-treated with Phenylmercuric Acetate co-treated with dorsomorphin co-treated with 4-(5-benzo(1,3)dioxol-5-yl-4-pyridin-2-yl-1H-imidazol-2-yl)benzamide] results in decreased expression of TMEM45A mRNA (PMID 27188386)
- [NOG protein co-treated with Phenylmercuric Acetate co-treated with dorsomorphin co-treated with 4-(5-benzo(1,3)dioxol-5-yl-4-pyridin-2-yl-1H-imidazol-2-yl)benzamide] results in decreased expression of TMEM52 mRNA (PMID 27188386)
- [NOG protein co-treated with Phenylmercuric Acetate co-treated with dorsomorphin co-treated with 4-(5-benzo(1,3)dioxol-5-yl-4-pyridin-2-yl-1H-imidazol-2-yl)benzamide] results in decreased expression of TMEM74 mRNA (PMID 27188386)
- [NOG protein co-treated with Phenylmercuric Acetate co-treated with dorsomorphin co-treated with 4-(5-benzo(1,3)dioxol-5-yl-4-pyridin-2-yl-1H-imidazol-2-yl)benzamide] results in decreased expression of TMPO-AS1 mRNA (PMID 27188386)
- [NOG protein co-treated with Phenylmercuric Acetate co-treated with dorsomorphin co-treated with 4-(5-benzo(1,3)dioxol-5-yl-4-pyridin-2-yl-1H-imidazol-2-yl)benzamide] results in decreased expression of TMPO mRNA (PMID 27188386)
- [NOG protein co-treated with Phenylmercuric Acetate co-treated with dorsomorphin co-treated with 4-(5-benzo(1,3)dioxol-5-yl-4-pyridin-2-yl-1H-imidazol-2-yl)benzamide] results in decreased expression of TMSB15A mRNA (PMID 27188386)
- [NOG protein co-treated with Phenylmercuric Acetate co-treated with dorsomorphin co-treated with 4-(5-benzo(1,3)dioxol-5-yl-4-pyridin-2-yl-1H-imidazol-2-yl)benzamide] results in decreased expression of TMTC4 mRNA (PMID 27188386)
- [NOG protein co-treated with Phenylmercuric Acetate co-treated with dorsomorphin co-treated with 4-(5-benzo(1,3)dioxol-5-yl-4-pyridin-2-yl-1H-imidazol-2-yl)benzamide] results in decreased expression of TNFRSF19 mRNA (PMID 27188386)
- [NOG protein co-treated with Phenylmercuric Acetate co-treated with dorsomorphin co-treated with 4-(5-benzo(1,3)dioxol-5-yl-4-pyridin-2-yl-1H-imidazol-2-yl)benzamide] results in decreased expression of TNFSF11 mRNA (PMID 27188386)
- [NOG protein co-treated with Phenylmercuric Acetate co-treated with dorsomorphin co-treated with 4-(5-benzo(1,3)dioxol-5-yl-4-pyridin-2-yl-1H-imidazol-2-yl)benzamide] results in decreased expression of TNNI3 mRNA (PMID 27188386)
- [NOG protein co-treated with Phenylmercuric Acetate co-treated with dorsomorphin co-treated with 4-(5-benzo(1,3)dioxol-5-yl-4-pyridin-2-yl-1H-imidazol-2-yl)benzamide] results in decreased expression of TNNT1 mRNA (PMID 27188386)
- [NOG protein co-treated with Phenylmercuric Acetate co-treated with dorsomorphin co-treated with 4-(5-benzo(1,3)dioxol-5-yl-4-pyridin-2-yl-1H-imidazol-2-yl)benzamide] results in decreased expression of TNRC6A mRNA (PMID 27188386)
- [NOG protein co-treated with Phenylmercuric Acetate co-treated with dorsomorphin co-treated with 4-(5-benzo(1,3)dioxol-5-yl-4-pyridin-2-yl-1H-imidazol-2-yl)benzamide] results in decreased expression of TNRC6C mRNA (PMID 27188386)
- [NOG protein co-treated with Phenylmercuric Acetate co-treated with dorsomorphin co-treated with 4-(5-benzo(1,3)dioxol-5-yl-4-pyridin-2-yl-1H-imidazol-2-yl)benzamide] results in decreased expression of TOB1-AS1 mRNA (PMID 27188386)
- [NOG protein co-treated with Phenylmercuric Acetate co-treated with dorsomorphin co-treated with 4-(5-benzo(1,3)dioxol-5-yl-4-pyridin-2-yl-1H-imidazol-2-yl)benzamide] results in decreased expression of TOP2A mRNA (PMID 27188386)
- [NOG protein co-treated with Phenylmercuric Acetate co-treated with dorsomorphin co-treated with 4-(5-benzo(1,3)dioxol-5-yl-4-pyridin-2-yl-1H-imidazol-2-yl)benzamide] results in decreased expression of TOX2 mRNA (PMID 27188386)
- [NOG protein co-treated with Phenylmercuric Acetate co-treated with dorsomorphin co-treated with 4-(5-benzo(1,3)dioxol-5-yl-4-pyridin-2-yl-1H-imidazol-2-yl)benzamide] results in decreased expression of TOX3 mRNA (PMID 27188386)
- [NOG protein co-treated with Phenylmercuric Acetate co-treated with dorsomorphin co-treated with 4-(5-benzo(1,3)dioxol-5-yl-4-pyridin-2-yl-1H-imidazol-2-yl)benzamide] results in decreased expression of TPBG mRNA (PMID 27188386)
- [NOG protein co-treated with Phenylmercuric Acetate co-treated with dorsomorphin co-treated with 4-(5-benzo(1,3)dioxol-5-yl-4-pyridin-2-yl-1H-imidazol-2-yl)benzamide] results in decreased expression of TPD52 mRNA (PMID 27188386)
- [NOG protein co-treated with Phenylmercuric Acetate co-treated with dorsomorphin co-treated with 4-(5-benzo(1,3)dioxol-5-yl-4-pyridin-2-yl-1H-imidazol-2-yl)benzamide] results in decreased expression of TPR mRNA (PMID 27188386)
- [NOG protein co-treated with Phenylmercuric Acetate co-treated with dorsomorphin co-treated with 4-(5-benzo(1,3)dioxol-5-yl-4-pyridin-2-yl-1H-imidazol-2-yl)benzamide] results in decreased expression of TRA2B mRNA (PMID 27188386)
- [NOG protein co-treated with Phenylmercuric Acetate co-treated with dorsomorphin co-treated with 4-(5-benzo(1,3)dioxol-5-yl-4-pyridin-2-yl-1H-imidazol-2-yl)benzamide] results in decreased expression of TRAF3IP2-AS1 mRNA (PMID 27188386)
- [NOG protein co-treated with Phenylmercuric Acetate co-treated with dorsomorphin co-treated with 4-(5-benzo(1,3)dioxol-5-yl-4-pyridin-2-yl-1H-imidazol-2-yl)benzamide] results in decreased expression of TRAPPC11 mRNA (PMID 27188386)
- [NOG protein co-treated with Phenylmercuric Acetate co-treated with dorsomorphin co-treated with 4-(5-benzo(1,3)dioxol-5-yl-4-pyridin-2-yl-1H-imidazol-2-yl)benzamide] results in decreased expression of TRAPPC6A mRNA (PMID 27188386)
- [NOG protein co-treated with Phenylmercuric Acetate co-treated with dorsomorphin co-treated with 4-(5-benzo(1,3)dioxol-5-yl-4-pyridin-2-yl-1H-imidazol-2-yl)benzamide] results in decreased expression of TRDMT1 mRNA (PMID 27188386)
- [NOG protein co-treated with Phenylmercuric Acetate co-treated with dorsomorphin co-treated with 4-(5-benzo(1,3)dioxol-5-yl-4-pyridin-2-yl-1H-imidazol-2-yl)benzamide] results in decreased expression of TRERF1 mRNA (PMID 27188386)
- [NOG protein co-treated with Phenylmercuric Acetate co-treated with dorsomorphin co-treated with 4-(5-benzo(1,3)dioxol-5-yl-4-pyridin-2-yl-1H-imidazol-2-yl)benzamide] results in decreased expression of TRIB1 mRNA (PMID 27188386)
- [NOG protein co-treated with Phenylmercuric Acetate co-treated with dorsomorphin co-treated with 4-(5-benzo(1,3)dioxol-5-yl-4-pyridin-2-yl-1H-imidazol-2-yl)benzamide] results in decreased expression of TRIL mRNA (PMID 27188386)
- [NOG protein co-treated with Phenylmercuric Acetate co-treated with dorsomorphin co-treated with 4-(5-benzo(1,3)dioxol-5-yl-4-pyridin-2-yl-1H-imidazol-2-yl)benzamide] results in decreased expression of TRIM14 mRNA (PMID 27188386)
- [NOG protein co-treated with Phenylmercuric Acetate co-treated with dorsomorphin co-treated with 4-(5-benzo(1,3)dioxol-5-yl-4-pyridin-2-yl-1H-imidazol-2-yl)benzamide] results in decreased expression of TRIM16L mRNA (PMID 27188386)
- [NOG protein co-treated with Phenylmercuric Acetate co-treated with dorsomorphin co-treated with 4-(5-benzo(1,3)dioxol-5-yl-4-pyridin-2-yl-1H-imidazol-2-yl)benzamide] results in decreased expression of TRIM2 mRNA (PMID 27188386)
- [NOG protein co-treated with Phenylmercuric Acetate co-treated with dorsomorphin co-treated with 4-(5-benzo(1,3)dioxol-5-yl-4-pyridin-2-yl-1H-imidazol-2-yl)benzamide] results in decreased expression of TRIM36 mRNA (PMID 27188386)
- [NOG protein co-treated with Phenylmercuric Acetate co-treated with dorsomorphin co-treated with 4-(5-benzo(1,3)dioxol-5-yl-4-pyridin-2-yl-1H-imidazol-2-yl)benzamide] results in decreased expression of TRMT1L mRNA (PMID 27188386)
- [NOG protein co-treated with Phenylmercuric Acetate co-treated with dorsomorphin co-treated with 4-(5-benzo(1,3)dioxol-5-yl-4-pyridin-2-yl-1H-imidazol-2-yl)benzamide] results in decreased expression of TRPC4 mRNA (PMID 27188386)
- [NOG protein co-treated with Phenylmercuric Acetate co-treated with dorsomorphin co-treated with 4-(5-benzo(1,3)dioxol-5-yl-4-pyridin-2-yl-1H-imidazol-2-yl)benzamide] results in decreased expression of TRPM4 mRNA (PMID 27188386)
- [NOG protein co-treated with Phenylmercuric Acetate co-treated with dorsomorphin co-treated with 4-(5-benzo(1,3)dioxol-5-yl-4-pyridin-2-yl-1H-imidazol-2-yl)benzamide] results in decreased expression of TSFM mRNA (PMID 27188386)
- [NOG protein co-treated with Phenylmercuric Acetate co-treated with dorsomorphin co-treated with 4-(5-benzo(1,3)dioxol-5-yl-4-pyridin-2-yl-1H-imidazol-2-yl)benzamide] results in decreased expression of TSHZ2 mRNA (PMID 27188386)
- [NOG protein co-treated with Phenylmercuric Acetate co-treated with dorsomorphin co-treated with 4-(5-benzo(1,3)dioxol-5-yl-4-pyridin-2-yl-1H-imidazol-2-yl)benzamide] results in decreased expression of TSPAN33 mRNA (PMID 27188386)
- [NOG protein co-treated with Phenylmercuric Acetate co-treated with dorsomorphin co-treated with 4-(5-benzo(1,3)dioxol-5-yl-4-pyridin-2-yl-1H-imidazol-2-yl)benzamide] results in decreased expression of TSPOAP1-AS1 mRNA (PMID 27188386)
- [NOG protein co-treated with Phenylmercuric Acetate co-treated with dorsomorphin co-treated with 4-(5-benzo(1,3)dioxol-5-yl-4-pyridin-2-yl-1H-imidazol-2-yl)benzamide] results in decreased expression of TSPOAP1 mRNA (PMID 27188386)
- [NOG protein co-treated with Phenylmercuric Acetate co-treated with dorsomorphin co-treated with 4-(5-benzo(1,3)dioxol-5-yl-4-pyridin-2-yl-1H-imidazol-2-yl)benzamide] results in decreased expression of TTF1 mRNA (PMID 27188386)
- [NOG protein co-treated with Phenylmercuric Acetate co-treated with dorsomorphin co-treated with 4-(5-benzo(1,3)dioxol-5-yl-4-pyridin-2-yl-1H-imidazol-2-yl)benzamide] results in decreased expression of TTLL6 mRNA (PMID 27188386)
- [NOG protein co-treated with Phenylmercuric Acetate co-treated with dorsomorphin co-treated with 4-(5-benzo(1,3)dioxol-5-yl-4-pyridin-2-yl-1H-imidazol-2-yl)benzamide] results in decreased expression of TTYH1 mRNA (PMID 27188386)
- [NOG protein co-treated with Phenylmercuric Acetate co-treated with dorsomorphin co-treated with 4-(5-benzo(1,3)dioxol-5-yl-4-pyridin-2-yl-1H-imidazol-2-yl)benzamide] results in decreased expression of TTYH2 mRNA (PMID 27188386)
- [NOG protein co-treated with Phenylmercuric Acetate co-treated with dorsomorphin co-treated with 4-(5-benzo(1,3)dioxol-5-yl-4-pyridin-2-yl-1H-imidazol-2-yl)benzamide] results in decreased expression of TUBGCP3 mRNA (PMID 27188386)
- [NOG protein co-treated with Phenylmercuric Acetate co-treated with dorsomorphin co-treated with 4-(5-benzo(1,3)dioxol-5-yl-4-pyridin-2-yl-1H-imidazol-2-yl)benzamide] results in decreased expression of TUB mRNA (PMID 27188386)
- [NOG protein co-treated with Phenylmercuric Acetate co-treated with dorsomorphin co-treated with 4-(5-benzo(1,3)dioxol-5-yl-4-pyridin-2-yl-1H-imidazol-2-yl)benzamide] results in decreased expression of TVP23A mRNA (PMID 27188386)
- [NOG protein co-treated with Phenylmercuric Acetate co-treated with dorsomorphin co-treated with 4-(5-benzo(1,3)dioxol-5-yl-4-pyridin-2-yl-1H-imidazol-2-yl)benzamide] results in decreased expression of TWIST2 mRNA (PMID 27188386)
- [NOG protein co-treated with Phenylmercuric Acetate co-treated with dorsomorphin co-treated with 4-(5-benzo(1,3)dioxol-5-yl-4-pyridin-2-yl-1H-imidazol-2-yl)benzamide] results in decreased expression of TXNDC16 mRNA (PMID 27188386)
- [NOG protein co-treated with Phenylmercuric Acetate co-treated with dorsomorphin co-treated with 4-(5-benzo(1,3)dioxol-5-yl-4-pyridin-2-yl-1H-imidazol-2-yl)benzamide] results in decreased expression of TXNIP mRNA (PMID 27188386)
- [NOG protein co-treated with Phenylmercuric Acetate co-treated with dorsomorphin co-treated with 4-(5-benzo(1,3)dioxol-5-yl-4-pyridin-2-yl-1H-imidazol-2-yl)benzamide] results in decreased expression of TYSND1 mRNA (PMID 27188386)
- [NOG protein co-treated with Phenylmercuric Acetate co-treated with dorsomorphin co-treated with 4-(5-benzo(1,3)dioxol-5-yl-4-pyridin-2-yl-1H-imidazol-2-yl)benzamide] results in decreased expression of UBE2D3 mRNA (PMID 27188386)
- [NOG protein co-treated with Phenylmercuric Acetate co-treated with dorsomorphin co-treated with 4-(5-benzo(1,3)dioxol-5-yl-4-pyridin-2-yl-1H-imidazol-2-yl)benzamide] results in decreased expression of UBE2I mRNA (PMID 27188386)
- [NOG protein co-treated with Phenylmercuric Acetate co-treated with dorsomorphin co-treated with 4-(5-benzo(1,3)dioxol-5-yl-4-pyridin-2-yl-1H-imidazol-2-yl)benzamide] results in decreased expression of UBE2L6 mRNA (PMID 27188386)
- [NOG protein co-treated with Phenylmercuric Acetate co-treated with dorsomorphin co-treated with 4-(5-benzo(1,3)dioxol-5-yl-4-pyridin-2-yl-1H-imidazol-2-yl)benzamide] results in decreased expression of UBE2QL1 mRNA (PMID 27188386)
- [NOG protein co-treated with Phenylmercuric Acetate co-treated with dorsomorphin co-treated with 4-(5-benzo(1,3)dioxol-5-yl-4-pyridin-2-yl-1H-imidazol-2-yl)benzamide] results in decreased expression of UBE3D mRNA (PMID 27188386)
- [NOG protein co-treated with Phenylmercuric Acetate co-treated with dorsomorphin co-treated with 4-(5-benzo(1,3)dioxol-5-yl-4-pyridin-2-yl-1H-imidazol-2-yl)benzamide] results in decreased expression of UBL7-DT mRNA (PMID 27188386)
- [NOG protein co-treated with Phenylmercuric Acetate co-treated with dorsomorphin co-treated with 4-(5-benzo(1,3)dioxol-5-yl-4-pyridin-2-yl-1H-imidazol-2-yl)benzamide] results in decreased expression of UBN2 mRNA (PMID 27188386)
- [NOG protein co-treated with Phenylmercuric Acetate co-treated with dorsomorphin co-treated with 4-(5-benzo(1,3)dioxol-5-yl-4-pyridin-2-yl-1H-imidazol-2-yl)benzamide] results in decreased expression of UBR5 mRNA (PMID 27188386)
- [NOG protein co-treated with Phenylmercuric Acetate co-treated with dorsomorphin co-treated with 4-(5-benzo(1,3)dioxol-5-yl-4-pyridin-2-yl-1H-imidazol-2-yl)benzamide] results in decreased expression of ULK4 mRNA (PMID 27188386)
- [NOG protein co-treated with Phenylmercuric Acetate co-treated with dorsomorphin co-treated with 4-(5-benzo(1,3)dioxol-5-yl-4-pyridin-2-yl-1H-imidazol-2-yl)benzamide] results in decreased expression of UNC5A mRNA (PMID 27188386)
- [NOG protein co-treated with Phenylmercuric Acetate co-treated with dorsomorphin co-treated with 4-(5-benzo(1,3)dioxol-5-yl-4-pyridin-2-yl-1H-imidazol-2-yl)benzamide] results in decreased expression of UNG mRNA (PMID 27188386)
- [NOG protein co-treated with Phenylmercuric Acetate co-treated with dorsomorphin co-treated with 4-(5-benzo(1,3)dioxol-5-yl-4-pyridin-2-yl-1H-imidazol-2-yl)benzamide] results in decreased expression of UPK1A mRNA (PMID 27188386)
- [NOG protein co-treated with Phenylmercuric Acetate co-treated with dorsomorphin co-treated with 4-(5-benzo(1,3)dioxol-5-yl-4-pyridin-2-yl-1H-imidazol-2-yl)benzamide] results in decreased expression of URI1 mRNA (PMID 27188386)
- [NOG protein co-treated with Phenylmercuric Acetate co-treated with dorsomorphin co-treated with 4-(5-benzo(1,3)dioxol-5-yl-4-pyridin-2-yl-1H-imidazol-2-yl)benzamide] results in decreased expression of USP13 mRNA (PMID 27188386)
- [NOG protein co-treated with Phenylmercuric Acetate co-treated with dorsomorphin co-treated with 4-(5-benzo(1,3)dioxol-5-yl-4-pyridin-2-yl-1H-imidazol-2-yl)benzamide] results in decreased expression of USP2 mRNA (PMID 27188386)
- [NOG protein co-treated with Phenylmercuric Acetate co-treated with dorsomorphin co-treated with 4-(5-benzo(1,3)dioxol-5-yl-4-pyridin-2-yl-1H-imidazol-2-yl)benzamide] results in decreased expression of USP44 mRNA (PMID 27188386)
- [NOG protein co-treated with Phenylmercuric Acetate co-treated with dorsomorphin co-treated with 4-(5-benzo(1,3)dioxol-5-yl-4-pyridin-2-yl-1H-imidazol-2-yl)benzamide] results in decreased expression of USP47 mRNA (PMID 27188386)
- [NOG protein co-treated with Phenylmercuric Acetate co-treated with dorsomorphin co-treated with 4-(5-benzo(1,3)dioxol-5-yl-4-pyridin-2-yl-1H-imidazol-2-yl)benzamide] results in decreased expression of USP49 mRNA (PMID 27188386)
- [NOG protein co-treated with Phenylmercuric Acetate co-treated with dorsomorphin co-treated with 4-(5-benzo(1,3)dioxol-5-yl-4-pyridin-2-yl-1H-imidazol-2-yl)benzamide] results in decreased expression of VAMP1 mRNA (PMID 27188386)
- [NOG protein co-treated with Phenylmercuric Acetate co-treated with dorsomorphin co-treated with 4-(5-benzo(1,3)dioxol-5-yl-4-pyridin-2-yl-1H-imidazol-2-yl)benzamide] results in decreased expression of VASH1 mRNA (PMID 27188386)
- [NOG protein co-treated with Phenylmercuric Acetate co-treated with dorsomorphin co-treated with 4-(5-benzo(1,3)dioxol-5-yl-4-pyridin-2-yl-1H-imidazol-2-yl)benzamide] results in decreased expression of VCAM1 mRNA (PMID 27188386)
- [NOG protein co-treated with Phenylmercuric Acetate co-treated with dorsomorphin co-treated with 4-(5-benzo(1,3)dioxol-5-yl-4-pyridin-2-yl-1H-imidazol-2-yl)benzamide] results in decreased expression of VPS37D mRNA (PMID 27188386)
- [NOG protein co-treated with Phenylmercuric Acetate co-treated with dorsomorphin co-treated with 4-(5-benzo(1,3)dioxol-5-yl-4-pyridin-2-yl-1H-imidazol-2-yl)benzamide] results in decreased expression of VSIG10L mRNA (PMID 27188386)
- [NOG protein co-treated with Phenylmercuric Acetate co-treated with dorsomorphin co-treated with 4-(5-benzo(1,3)dioxol-5-yl-4-pyridin-2-yl-1H-imidazol-2-yl)benzamide] results in decreased expression of VSNL1 mRNA (PMID 27188386)
- [NOG protein co-treated with Phenylmercuric Acetate co-treated with dorsomorphin co-treated with 4-(5-benzo(1,3)dioxol-5-yl-4-pyridin-2-yl-1H-imidazol-2-yl)benzamide] results in decreased expression of VSX1 mRNA (PMID 27188386)
- [NOG protein co-treated with Phenylmercuric Acetate co-treated with dorsomorphin co-treated with 4-(5-benzo(1,3)dioxol-5-yl-4-pyridin-2-yl-1H-imidazol-2-yl)benzamide] results in decreased expression of VTI1A mRNA (PMID 27188386)
- [NOG protein co-treated with Phenylmercuric Acetate co-treated with dorsomorphin co-treated with 4-(5-benzo(1,3)dioxol-5-yl-4-pyridin-2-yl-1H-imidazol-2-yl)benzamide] results in decreased expression of VWDE mRNA (PMID 27188386)
- [NOG protein co-treated with Phenylmercuric Acetate co-treated with dorsomorphin co-treated with 4-(5-benzo(1,3)dioxol-5-yl-4-pyridin-2-yl-1H-imidazol-2-yl)benzamide] results in decreased expression of VWF mRNA (PMID 27188386)
- [NOG protein co-treated with Phenylmercuric Acetate co-treated with dorsomorphin co-treated with 4-(5-benzo(1,3)dioxol-5-yl-4-pyridin-2-yl-1H-imidazol-2-yl)benzamide] results in decreased expression of WASF3 mRNA (PMID 27188386)
- [NOG protein co-treated with Phenylmercuric Acetate co-treated with dorsomorphin co-treated with 4-(5-benzo(1,3)dioxol-5-yl-4-pyridin-2-yl-1H-imidazol-2-yl)benzamide] results in decreased expression of WDFY1 mRNA (PMID 27188386)
- [NOG protein co-treated with Phenylmercuric Acetate co-treated with dorsomorphin co-treated with 4-(5-benzo(1,3)dioxol-5-yl-4-pyridin-2-yl-1H-imidazol-2-yl)benzamide] results in decreased expression of WDFY3-AS2 mRNA (PMID 27188386)
- [NOG protein co-treated with Phenylmercuric Acetate co-treated with dorsomorphin co-treated with 4-(5-benzo(1,3)dioxol-5-yl-4-pyridin-2-yl-1H-imidazol-2-yl)benzamide] results in decreased expression of WDHD1 mRNA (PMID 27188386)
- [NOG protein co-treated with Phenylmercuric Acetate co-treated with dorsomorphin co-treated with 4-(5-benzo(1,3)dioxol-5-yl-4-pyridin-2-yl-1H-imidazol-2-yl)benzamide] results in decreased expression of WDR33 mRNA (PMID 27188386)
- [NOG protein co-treated with Phenylmercuric Acetate co-treated with dorsomorphin co-treated with 4-(5-benzo(1,3)dioxol-5-yl-4-pyridin-2-yl-1H-imidazol-2-yl)benzamide] results in decreased expression of WDR35 mRNA (PMID 27188386)
- [NOG protein co-treated with Phenylmercuric Acetate co-treated with dorsomorphin co-treated with 4-(5-benzo(1,3)dioxol-5-yl-4-pyridin-2-yl-1H-imidazol-2-yl)benzamide] results in decreased expression of WDR54 mRNA (PMID 27188386)
- [NOG protein co-treated with Phenylmercuric Acetate co-treated with dorsomorphin co-treated with 4-(5-benzo(1,3)dioxol-5-yl-4-pyridin-2-yl-1H-imidazol-2-yl)benzamide] results in decreased expression of WDR59 mRNA (PMID 27188386)
- [NOG protein co-treated with Phenylmercuric Acetate co-treated with dorsomorphin co-treated with 4-(5-benzo(1,3)dioxol-5-yl-4-pyridin-2-yl-1H-imidazol-2-yl)benzamide] results in decreased expression of WDR76 mRNA (PMID 27188386)
- [NOG protein co-treated with Phenylmercuric Acetate co-treated with dorsomorphin co-treated with 4-(5-benzo(1,3)dioxol-5-yl-4-pyridin-2-yl-1H-imidazol-2-yl)benzamide] results in decreased expression of WIPF1 mRNA (PMID 27188386)
- [NOG protein co-treated with Phenylmercuric Acetate co-treated with dorsomorphin co-treated with 4-(5-benzo(1,3)dioxol-5-yl-4-pyridin-2-yl-1H-imidazol-2-yl)benzamide] results in decreased expression of WIPF3 mRNA (PMID 27188386)
- [NOG protein co-treated with Phenylmercuric Acetate co-treated with dorsomorphin co-treated with 4-(5-benzo(1,3)dioxol-5-yl-4-pyridin-2-yl-1H-imidazol-2-yl)benzamide] results in decreased expression of WNT5B mRNA (PMID 27188386)
- [NOG protein co-treated with Phenylmercuric Acetate co-treated with dorsomorphin co-treated with 4-(5-benzo(1,3)dioxol-5-yl-4-pyridin-2-yl-1H-imidazol-2-yl)benzamide] results in decreased expression of WSCD1 mRNA (PMID 27188386)
- [NOG protein co-treated with Phenylmercuric Acetate co-treated with dorsomorphin co-treated with 4-(5-benzo(1,3)dioxol-5-yl-4-pyridin-2-yl-1H-imidazol-2-yl)benzamide] results in decreased expression of WSCD2 mRNA (PMID 27188386)
- [NOG protein co-treated with Phenylmercuric Acetate co-treated with dorsomorphin co-treated with 4-(5-benzo(1,3)dioxol-5-yl-4-pyridin-2-yl-1H-imidazol-2-yl)benzamide] results in decreased expression of XK mRNA (PMID 27188386)
- [NOG protein co-treated with Phenylmercuric Acetate co-treated with dorsomorphin co-treated with 4-(5-benzo(1,3)dioxol-5-yl-4-pyridin-2-yl-1H-imidazol-2-yl)benzamide] results in decreased expression of XPNPEP3 mRNA (PMID 27188386)
- [NOG protein co-treated with Phenylmercuric Acetate co-treated with dorsomorphin co-treated with 4-(5-benzo(1,3)dioxol-5-yl-4-pyridin-2-yl-1H-imidazol-2-yl)benzamide] results in decreased expression of XYLT1 mRNA (PMID 27188386)
- [NOG protein co-treated with Phenylmercuric Acetate co-treated with dorsomorphin co-treated with 4-(5-benzo(1,3)dioxol-5-yl-4-pyridin-2-yl-1H-imidazol-2-yl)benzamide] results in decreased expression of YLPM1 mRNA (PMID 27188386)
- [NOG protein co-treated with Phenylmercuric Acetate co-treated with dorsomorphin co-treated with 4-(5-benzo(1,3)dioxol-5-yl-4-pyridin-2-yl-1H-imidazol-2-yl)benzamide] results in decreased expression of YPEL1 mRNA (PMID 27188386)
- [NOG protein co-treated with Phenylmercuric Acetate co-treated with dorsomorphin co-treated with 4-(5-benzo(1,3)dioxol-5-yl-4-pyridin-2-yl-1H-imidazol-2-yl)benzamide] results in decreased expression of YWHAE mRNA (PMID 27188386)
- [NOG protein co-treated with Phenylmercuric Acetate co-treated with dorsomorphin co-treated with 4-(5-benzo(1,3)dioxol-5-yl-4-pyridin-2-yl-1H-imidazol-2-yl)benzamide] results in decreased expression of ZBTB10 mRNA (PMID 27188386)
- [NOG protein co-treated with Phenylmercuric Acetate co-treated with dorsomorphin co-treated with 4-(5-benzo(1,3)dioxol-5-yl-4-pyridin-2-yl-1H-imidazol-2-yl)benzamide] results in decreased expression of ZBTB16 mRNA (PMID 27188386)
- [NOG protein co-treated with Phenylmercuric Acetate co-treated with dorsomorphin co-treated with 4-(5-benzo(1,3)dioxol-5-yl-4-pyridin-2-yl-1H-imidazol-2-yl)benzamide] results in decreased expression of ZBTB24 mRNA (PMID 27188386)
- [NOG protein co-treated with Phenylmercuric Acetate co-treated with dorsomorphin co-treated with 4-(5-benzo(1,3)dioxol-5-yl-4-pyridin-2-yl-1H-imidazol-2-yl)benzamide] results in decreased expression of ZBTB3 mRNA (PMID 27188386)
- [NOG protein co-treated with Phenylmercuric Acetate co-treated with dorsomorphin co-treated with 4-(5-benzo(1,3)dioxol-5-yl-4-pyridin-2-yl-1H-imidazol-2-yl)benzamide] results in decreased expression of ZBTB6 mRNA (PMID 27188386)
- [NOG protein co-treated with Phenylmercuric Acetate co-treated with dorsomorphin co-treated with 4-(5-benzo(1,3)dioxol-5-yl-4-pyridin-2-yl-1H-imidazol-2-yl)benzamide] results in decreased expression of ZBTB8B mRNA (PMID 27188386)
- [NOG protein co-treated with Phenylmercuric Acetate co-treated with dorsomorphin co-treated with 4-(5-benzo(1,3)dioxol-5-yl-4-pyridin-2-yl-1H-imidazol-2-yl)benzamide] results in decreased expression of ZC3H10 mRNA (PMID 27188386)
- [NOG protein co-treated with Phenylmercuric Acetate co-treated with dorsomorphin co-treated with 4-(5-benzo(1,3)dioxol-5-yl-4-pyridin-2-yl-1H-imidazol-2-yl)benzamide] results in decreased expression of ZC3H13 mRNA (PMID 27188386)
- [NOG protein co-treated with Phenylmercuric Acetate co-treated with dorsomorphin co-treated with 4-(5-benzo(1,3)dioxol-5-yl-4-pyridin-2-yl-1H-imidazol-2-yl)benzamide] results in decreased expression of ZC3H6 mRNA (PMID 27188386)
- [NOG protein co-treated with Phenylmercuric Acetate co-treated with dorsomorphin co-treated with 4-(5-benzo(1,3)dioxol-5-yl-4-pyridin-2-yl-1H-imidazol-2-yl)benzamide] results in decreased expression of ZCCHC18 mRNA (PMID 27188386)
- [NOG protein co-treated with Phenylmercuric Acetate co-treated with dorsomorphin co-treated with 4-(5-benzo(1,3)dioxol-5-yl-4-pyridin-2-yl-1H-imidazol-2-yl)benzamide] results in decreased expression of ZDBF2 mRNA (PMID 27188386)
- [NOG protein co-treated with Phenylmercuric Acetate co-treated with dorsomorphin co-treated with 4-(5-benzo(1,3)dioxol-5-yl-4-pyridin-2-yl-1H-imidazol-2-yl)benzamide] results in decreased expression of ZEB1-AS1 mRNA (PMID 27188386)
- [NOG protein co-treated with Phenylmercuric Acetate co-treated with dorsomorphin co-treated with 4-(5-benzo(1,3)dioxol-5-yl-4-pyridin-2-yl-1H-imidazol-2-yl)benzamide] results in decreased expression of ZEB1 mRNA (PMID 27188386)
- [NOG protein co-treated with Phenylmercuric Acetate co-treated with dorsomorphin co-treated with 4-(5-benzo(1,3)dioxol-5-yl-4-pyridin-2-yl-1H-imidazol-2-yl)benzamide] results in decreased expression of ZEB2 mRNA (PMID 27188386)
- [NOG protein co-treated with Phenylmercuric Acetate co-treated with dorsomorphin co-treated with 4-(5-benzo(1,3)dioxol-5-yl-4-pyridin-2-yl-1H-imidazol-2-yl)benzamide] results in decreased expression of ZFP14 mRNA (PMID 27188386)
- [NOG protein co-treated with Phenylmercuric Acetate co-treated with dorsomorphin co-treated with 4-(5-benzo(1,3)dioxol-5-yl-4-pyridin-2-yl-1H-imidazol-2-yl)benzamide] results in decreased expression of ZFP1 mRNA (PMID 27188386)
- [NOG protein co-treated with Phenylmercuric Acetate co-treated with dorsomorphin co-treated with 4-(5-benzo(1,3)dioxol-5-yl-4-pyridin-2-yl-1H-imidazol-2-yl)benzamide] results in decreased expression of ZFP28 mRNA (PMID 27188386)
- [NOG protein co-treated with Phenylmercuric Acetate co-treated with dorsomorphin co-treated with 4-(5-benzo(1,3)dioxol-5-yl-4-pyridin-2-yl-1H-imidazol-2-yl)benzamide] results in decreased expression of ZFP2 mRNA (PMID 27188386)
